Bordbar2011_HumanErythrocyte_MetabolicNetwork (BioModels MODEL1106080000): Reactions with no subsystem
Organism: Homo sapiens
1 reaction.

1. demand NADH, EC 1.8.1.15
   NADH => H+ + NAD+  (cytoplasm)